Drug: Sodium nitroprusside (USP)
KEGG drug D00614
Also called: Sodium nitroprusside hydrate (JAN); Nitropress (TN)

Properties
- Formula: C5FeN6O. 2Na. 2H2O
- Exact mass: 297.9490
- Mol weight: 297.95

Efficacy
- Antihypertensive, Vascular smooth muscle relaxant

Diseases
- Acute heart failure

Class
- Cardiovascular agent
- DG03231  Antihypertensive

Products
- SODIUM NITROPRUSSIDE (Amneal Pharmaceuticals LLC), SODIUM NITROPRUSSIDE (Armas Pharmaceuticals), SODIUM NITROPRUSSIDE (AuroMedics Pharma LLC), SODIUM NITROPRUSSIDE (BE Pharmaceuticals), SODIUM NITROPRUSSIDE (Cipla USA), SODIUM NITROPRUSSIDE (Dr.Reddy's Laboratories Inc.,), SODIUM NITROPRUSSIDE (Hainan Poly Pharm.), SODIUM NITROPRUSSIDE (Hainan Poly Pharm.), SODIUM NITROPRUSSIDE (Meitheal Pharmaceuticals), SODIUM NITROPRUSSIDE (Micro Labs Limited), SODIUM NITROPRUSSIDE (Mylan Institutional LLC), SODIUM NITROPRUSSIDE (Mylan Institutional LLC), SODIUM NITROPRUSSIDE (Nexus Pharmaceuticals LLC), SODIUM NITROPRUSSIDE (Slate Run Pharmaceuticals), SODIUM NITROPRUSSIDE (Somerset Therapeutics), SODIUM NITROPRUSSIDE IN 0.9% SODIUM CHLORIDE (Slate Run Pharmaceuticals)

Classification
- Anatomical Therapeutic Chemical (ATC) classification > C CARDIOVASCULAR SYSTEM > C02 ANTIHYPERTENSIVES > C02D ARTERIOLAR SMOOTH MUSCLE, AGENTS ACTING ON > C02DD Nitroferricyanide derivatives > C02DD01 Nitroprusside
- Therapeutic category of drugs in Japan > 2  Agents affecting individual organs > 21  Cardiovascular agents > 214  Antihypertensives > 2149  Others
- Drug groups > Cardiovascular agent > DG03231  Antihypertensive > DG00263  Nitroprusside
- Drug classes > Cardiovascular agent > DG03231  Antihypertensive

Comment
- Nitroferricyanide derivative
- Nitric oxide donor
- Same as: C07695
- Therapeutic category: 2149
- ATC code: C02DD01
- Chemical structure group: DG00263
- Product (DG00263): D00614<JP/US>

Cross-references
- CAS: 13755-38-9
- PubChem: 7847680
- ChEBI: 9179
